tir-1, Protein TIR-1 (Caenorhabditis elegans)

Lipid-related gene in the LIPID MAPS Proteome Database (LMP008163). Gene ID 175502. UniProt Q86DA5.

Synonyms: CELE_F13B10.1
GO function: Rab GTPase binding (IPI); identical protein binding (IPI); protein kinase binding (IPI)
GO process: activation of MAPK activity (IMP); cell-cell signaling involved in cell fate commitment (IMP); defense response to bacterium (IMP); defense response to fungus (IMP); innate immune response (IEA); nervous system development (IEA); positive regulation of transcription from RNA polymerase II promoter (IMP); positive regulation of transcription from RNA polymerase II promoter involved in defense response to Gram-negative bacterium (IMP); protein localization (IMP); signal transduction (IEA)
GO component: axon (IDA); cytoplasm (IEA)
Domains: Armadillo-like helical; Armadillo-type fold; Sterile alpha motif domain; Sterile alpha motif, type 1; Sterile alpha motif, type 2; Sterile alpha motif/pointed domain; Toll/interleukin-1 receptor homology (TIR) domain